Pathway figure: The NLRP3 inflammasome pathway
Paper: Therapeutic regulation of the NLRP3 inflammasome in chronic inflammatory diseases. Jin Kyung Seok, et al. Arch Pharm Res. 2021;44(1):16-35. PMC7884371, F2
Automatic matches of the figure's words to Homo sapiens gene names (unchecked): TNF, MYD88, FADD, NOD2, NLRP3, GSDMD, IL1B, RIPK1
Automatic matches of the figure's words to Mus musculus gene names (unchecked): Tnf, Myd88, Hk, Fadd, Nod2, Nlrp3, Gsdmd, Ripk1

Caption: Schematic illustration of the NLRP3 inflammasome pathway. Priming is the first step of NLRP3 inflammasome activation. Priming is induced by Toll-like receptors (TLRs) and nucleotide-binding oligomerization domain-containing protein-2 (NOD2). Priming can also be induced by cytokines, such as tumor necrosis factor (TNF) and interleukin 1 beta (IL-1β), which activate nuclear factor-κB (NF-κB) and gene transcription. Priming upregulates the expression of inflammasome components, such as NLRP3, caspase-1, and pro-IL-1β. The second step is an activation signal mediated by numerous PAMPs, DAMPs, fungi, bacteria producing pore-forming toxins, viruses, and environmental irritants. These activation signals include the efflux of potassium (K+) and chloride ions (Cl−), the influx of calcium ions (Ca2+), lysosomal disruption, mitochondrial dysfunction, metabolic changes, and trans-Golgi disassembly. Decomposition of the bacterial cell wall component peptidoglycan during bacterial infection releases N-acetylglucosamine (GlcNAc) in the lysosomes. Hexokinase (HK), which is located on the mitochondrial membrane, binds GlcNAc. GlcNAc-induced hexokinase relocalization promotes NLRP3 inflammasome activation regardless of K+ efflux. Mitochondrial dysfunction and the release of mtROS and mitochondrial DNA (mtDNA) into the cytosol are the major upstream events in NLRP3 activation. NEK7, a regulator of the NLRP3 inflammasome, interacts with NLRP3 through the catalytic domain of NEK7 and the LRR domain of NLRP3. Activation of the inflammasome causes caspase-1 activation resulting in the maturation and release of IL-1β/IL-18 and pyroptosis. Caspase-1 cleaves and releases gasdermin D (GSDMD). The amino terminal cell death domain of GSDMD (GSDMDNterm) inserts into the membrane to form the pores and induce pyroptosis. Noncanonical NLRP3 inflammasome activation is induced by gram-negative bacteria. Intracellular LPS delivered to the cytosol via infection activates human caspase-4/-5 and mouse caspase-11. Human caspase-4/-5 and mouse caspase-11 indirectly induce the activation of pro-IL-1β or pro-IL-18 by promoting NLRP3 inflammasome activation. Activated caspase-4, -5, and -11 cleave GSDMD and cause pyroptosis. The alternative inflammasome pathway is induced by TRIF-RIPK1-FADD-caspase-8 signaling that does not require K+ efflux and does not induce pyroptosis
